CytC3, Nonheme halogenase (MITE MITE0000416; uniprot A0ACD6BAX6)

Cofactors: a-Ketoglutaric acid, Fe
 Tandem halogenation of aminoacyl-S-carrier substrates (l-Aba-S-CytC2 and l-Val-S-CytC2) in γ,γ-dichloroaminobutyrate biosynthesis. L-Val-S-CytC2 yields a higher amount of dichlorinated product. CytC3 and SyrB2 are similar in structure. Neither GenPept nor MiBig entry

Reaction 1: halogenation. Single chlorination of L-Aba-S-CytC2 complex using oxygen
  *SC(=O)C(N)CC => *SC(=O)C(N)CCCl [intermediate]
  reaction SMARTS: [#6:1]-[#6:2]-[#6:3](-[#6:5](-[#16:7]-[*])=[#8:6])-[#7:4]>>[#6:1](-[Cl])-[#6:2]-[#6:3](-[#6:5](-[#16:7]-[*])=[#8:6])-[#7:4]
  evidence: Heterologous expression, Inference from genomic data and chemical structure, In vitro assay; doi:10.1016/j.chembiol.2006.09.012
Reaction 2: halogenation. Tandem dichlorination of L-Val-S-CytC2 complex using oxygen
  *SC(=O)C(N)CC => *SC(=O)C(N)CC(Cl)Cl [intermediate]
  reaction SMARTS: [#6:1]-[#6:2]-[#6:3](-[#6:5](-[#16:7]-[*])=[#8:6])-[#7:4]>>[#6:1](-[Cl])(-[Cl])-[#6:2]-[#6:3](-[#6:5](-[#16:7]-[*])=[#8:6])-[#7:4]
  evidence: Heterologous expression, Inference from genomic data and chemical structure, In vitro assay; doi:10.1016/j.chembiol.2006.09.012
Reaction 3: halogenation. Tandem dichlorination of l-Aba-S-CytC2 complex using oxygen
  *SC(=O)C(N)C(C)C => *SC(=O)C(N)C(C)C(Cl)Cl [intermediate]
  reaction SMARTS: [#6:1]-[#6:2](-[#6:9])-[#6:3](-[#6:5](-[#16:7]-[*])=[#8:6])-[#7:4]>>[#6:1](-[Cl])(-[Cl])-[#6:2](-[#6:9])-[#6:3](-[#6:5](-[#16:7]-[*])=[#8:6])-[#7:4]
  evidence: Heterologous expression, Inference from genomic data and chemical structure, In vitro assay; doi:10.1016/j.chembiol.2006.09.012
Reaction 4: halogenation. Single chlorination of L-Val-S-CytC2 complex using oxygen
  *SC(=O)C(N)C(C)C => *SC(=O)C(N)C(C)CCl [intermediate]
  reaction SMARTS: [#6:1]-[#6:2](-[#6:9])-[#6:3](-[#6:5](-[#16:7]-[*])=[#8:6])-[#7:4]>>[#6:1](-[Cl])-[#6:2](-[#6:9])-[#6:3](-[#6:5](-[#16:7]-[*])=[#8:6])-[#7:4]
  evidence: Heterologous expression, Inference from genomic data and chemical structure, In vitro assay; doi:10.1016/j.chembiol.2006.09.012

References: doi:10.1021/ja8097355, doi:10.1016/j.chembiol.2006.09.012